Reaction: NADP+ + Prostaglandin B1 <-> Unknown + H+ + NADPH (SABIO-RK)

Homo sapiens: carbonyl reductase (NADPH) (EC 1.1.1.184), CBR1 (P16152). Source: Properties and tissue distribution of mouse monomeric carbonyl reductase (PMID 9743262).
  - NADP+ + Prostaglandin B1 => NADPH + Unknown + H+; tissue liver; rate law Michaelis-Menten; recombinant; pH 7, 25 °C; Km(Prostaglandin B1) 5e-05 M, Vmax 3.167e-05 mol s^-1 g^-1
Mus musculus: carbonyl reductase (NADPH) (EC 1.1.1.184), Cbr1 (P48758). Source: Properties and tissue distribution of mouse monomeric carbonyl reductase (PMID 9743262).
  - Prostaglandin B1 + NADP+ => Unknown + H+ + NADPH; tissue cerebellum; rate law Michaelis-Menten; recombinant; pH 7, 25 °C; Vmax 3.667e-06 mol s^-1 g^-1, Km(Prostaglandin B1) 6e-05 M